Organism: Homo sapiens

Steps (the source gives no order; links and order are inferred where one step's product is used by another):

(1) Complex assembly
Inputs: VEGFA (dimer) [extracellular region] + 2 VEGFR2 (KDR) [integral to membrane]
Outputs: VEGFR2 (dimer)/VEGFA (dimer) {active, form 3} [integral to membrane]
Where:
  VEGFA (dimer) = complex of 2 VEGFA
  VEGFR2 (dimer)/VEGFA (dimer) {active, form 3} = complex of 2 VEGFR2 (KDR) {O4'-phospho-L-tyrosine at 801, O4'-phospho-L-tyrosine at 951, O4'-phospho-L-tyrosine at 1054, O4'-phospho-L-tyrosine at 1059, O4'-phospho-L-tyrosine at 1175, O4'-phospho-L-tyrosine at 1214, O4'-phospho-L-tyrosine at 1305, O4'-phospho-L-tyrosine at 1309, O4'-phospho-L-tyrosine at 1319}, 2 VEGFA
References, PMID: 8621443, 15962004, 8175651, 9813036, 9054410
Next: step 2

(2) Complex assembly
Inputs: VEGFR2 (dimer)/VEGFA (dimer) {active, form 3}
Compartment: integral to membrane

(3) Complex assembly
Inputs: VEGFR2 (KDR) [integral to membrane] + VEGFR3 (FLT4) [integral to membrane] + VEGFA145 (dimer) [extracellular region]
Outputs: VEGFR2/3/VEGFA145 (dimer) {active} [integral to membrane]
Where:
  VEGFA145 (dimer) = complex of 2 VEGFA145
  VEGFR2/3/VEGFA145 (dimer) {active} = complex of VEGFR2 (KDR) {O4'-phospho-L-tyrosine at 801, O4'-phospho-L-tyrosine at 951, O4'-phospho-L-tyrosine at 1054, O4'-phospho-L-tyrosine at 1059, O4'-phospho-L-tyrosine at 1175, O4'-phospho-L-tyrosine at 1214, O4'-phospho-L-tyrosine at 1305, O4'-phospho-L-tyrosine at 1309, O4'-phospho-L-tyrosine at 1319}, VEGFR3 (FLT4) {O4'-phospho-L-tyrosine at 1230, O4'-phospho-L-tyrosine at 1231, O4'-phospho-L-tyrosine at 1265}, 2 VEGFA145
References, PMID: 20224550
Next: step 4

(4) Complex assembly
Inputs: VEGFR2/3/VEGFA145 (dimer) {active}
Compartment: integral to membrane

(5) Complex assembly
Inputs: 2 VEGFR3 (FLT4) [integral to membrane] + VEGFC (dimer) [extracellular region]
Outputs: VEGFR3 (dimer)/VEGFC (dimer) {active} [integral to membrane]
Where:
  VEGFC (dimer) = complex of 2 VEGFC
  VEGFR3 (dimer)/VEGFC (dimer) {active} = complex of 2 VEGFR3 (FLT4) {O4'-phospho-L-tyrosine at 1230, O4'-phospho-L-tyrosine at 1231, O4'-phospho-L-tyrosine at 1265, O4'-phospho-L-tyrosine at 1337, O4'-phospho-L-tyrosine at 1363}, 2 VEGFC
References, PMID: 8617204, 9927207, 9826710, 9247316, 9365524, 20224550, 8700872, 9233800
Next: step 6

(6) Complex assembly
Inputs: VEGFR3 (dimer)/VEGFC (dimer) {active}
Compartment: integral to membrane

(7) Complex assembly
Inputs: VEGFR2 (KDR) [integral to membrane] + VEGFR3 (FLT4) [integral to membrane] + VEGFC (dimer) [extracellular region]
Outputs: VEGFR2/3 (dimer)/VEGFC (dimer) {active} [integral to membrane]
Where:
  VEGFR2/3 (dimer)/VEGFC (dimer) {active} = complex of VEGFR2 (KDR) {O4'-phospho-L-tyrosine at 801, O4'-phospho-L-tyrosine at 951, O4'-phospho-L-tyrosine at 1054, O4'-phospho-L-tyrosine at 1059, O4'-phospho-L-tyrosine at 1175, O4'-phospho-L-tyrosine at 1214, O4'-phospho-L-tyrosine at 1305, O4'-phospho-L-tyrosine at 1309, O4'-phospho-L-tyrosine at 1319}, 2 VEGFC, VEGFR3 (FLT4) {O4'-phospho-L-tyrosine at 1230, O4'-phospho-L-tyrosine at 1231, O4'-phospho-L-tyrosine at 1265}
References, PMID: 9826710, 9247316, 15474514, 9233800, 20224550, 12881528
Next: step 8

(8) Complex assembly
Inputs: VEGFR2/3 (dimer)/VEGFC (dimer) {active}
Compartment: integral to membrane

(9) Complex assembly
Inputs: VEGFA (dimer) [extracellular region] + VEGFR2 (KDR) [integral to membrane] + VEGFR1 (FLT1) [integral to membrane]
Outputs: VEGFR1/2 (dimer)/VEGFA (dimer) {active}
Where:
  VEGFR1/2 (dimer)/VEGFA (dimer) {active} = complex of VEGFR1 (FLT1) {O4'-phospho-L-tyrosine at 1053, O4'-phospho-L-tyrosine at 1169, O4'-phospho-L-tyrosine at 1213, O4'-phospho-L-tyrosine at 1242, O4'-phospho-L-tyrosine at 1327, O4'-phospho-L-tyrosine at 1333}, VEGFR2 (KDR) {O4'-phospho-L-tyrosine at 801, O4'-phospho-L-tyrosine at 951, O4'-phospho-L-tyrosine at 1054, O4'-phospho-L-tyrosine at 1059, O4'-phospho-L-tyrosine at 1175, O4'-phospho-L-tyrosine at 1214, O4'-phospho-L-tyrosine at 1305, O4'-phospho-L-tyrosine at 1309, O4'-phospho-L-tyrosine at 1319}, 2 VEGFA
References, PMID: 15962004, 11704645, 9722576, 12810700, 12796773, 9054410, 15637071
Next: step 10

(10) Complex assembly
Inputs: VEGFR1/2 (dimer)/VEGFA (dimer) {active}

(11) Complex assembly
Inputs: 2 VEGFR3 (FLT4) [integral to membrane] + VEGFD (dimer) [extracellular region]
Outputs: VEGFR3 (dimer)/VEGFD (dimer) {active} [integral to membrane]
Where:
  VEGFD (dimer) = complex of 2 VEGFD
  VEGFR3 (dimer)/VEGFD (dimer) {active} = complex of 2 VEGFR3 (FLT4) {O4'-phospho-L-tyrosine at 1063, O4'-phospho-L-tyrosine at 1068, O4'-phospho-L-tyrosine at 1230, O4'-phospho-L-tyrosine at 1231, O4'-phospho-L-tyrosine at 1265, O4'-phospho-L-tyrosine at 1337, O4'-phospho-L-tyrosine at 1363}, 2 VEGFD
References, PMID: 9435229, 10542248, 21148085, 16624815, 10449752
Next: step 12

(12) Complex assembly
Inputs: VEGFR3 (dimer)/VEGFD (dimer) {active}
Compartment: integral to membrane

(13) Complex assembly
Inputs: VEGFA (dimer) [extracellular region] + 2 VEGFR1 (FLT1) [integral to membrane]
Outputs: VEGFR1 (dimer)/VEGFA (dimer) {active} [integral to membrane]
Where:
  VEGFR1 (dimer)/VEGFA (dimer) {active} = complex of 2 VEGFR1 (FLT1) {O4'-phospho-L-tyrosine at 1053, O4'-phospho-L-tyrosine at 1169, O4'-phospho-L-tyrosine at 1213, O4'-phospho-L-tyrosine at 1242, O4'-phospho-L-tyrosine at 1327, O4'-phospho-L-tyrosine at 1333}, 2 VEGFA
References, PMID: 9722576, 9398617, 7744769, 1711045, 8621427, 2479986, 12796773
Next: step 14

(14) Complex assembly
Inputs: VEGFR1 (dimer)/VEGFA (dimer) {active}
Compartment: integral to membrane

(15) Complex assembly
Inputs: VEGFR3 (dimer)/VEGFC/VEGFD {active}
Compartment: integral to membrane
Where:
  VEGFR3 (dimer)/VEGFC/VEGFD {active} = complex of VEGFC, 2 VEGFR3 (FLT4) {O4'-phospho-L-tyrosine at 1063, O4'-phospho-L-tyrosine at 1068, O4'-phospho-L-tyrosine at 1230, O4'-phospho-L-tyrosine at 1231, O4'-phospho-L-tyrosine at 1265, O4'-phospho-L-tyrosine at 1337, O4'-phospho-L-tyrosine at 1363}, VEGFD

(16) Complex assembly
Inputs: 2 VEGFR2 (KDR) [integral to membrane] + VEGFA189 (dimer) [extracellular region]
Outputs: VEGFR2 (dimer)/VEGFA189 (dimer) {active} [integral to membrane]
Where:
  VEGFA189 (dimer) = complex of 2 VEGFA189
  VEGFR2 (dimer)/VEGFA189 (dimer) {active} = complex of 2 VEGFA189, 2 VEGFR2 (KDR) {O4'-phospho-L-tyrosine at 801, O4'-phospho-L-tyrosine at 951, O4'-phospho-L-tyrosine at 1054, O4'-phospho-L-tyrosine at 1059, O4'-phospho-L-tyrosine at 1175, O4'-phospho-L-tyrosine at 1214, O4'-phospho-L-tyrosine at 1305, O4'-phospho-L-tyrosine at 1309, O4'-phospho-L-tyrosine at 1319}
References, PMID: 9435229, 15996656

(17) Complex assembly
Inputs: VEGFA (dimer) [extracellular region] + VEGFR2 (KDR) [integral to membrane] + VEGFR3 (FLT4) [integral to membrane]
Outputs: VEGFR2/3 (dimer)/VEGFA (dimer) {active} [integral to membrane]
Where:
  VEGFR2/3 (dimer)/VEGFA (dimer) {active} = complex of VEGFR2 (KDR) {O4'-phospho-L-tyrosine at 801, O4'-phospho-L-tyrosine at 951, O4'-phospho-L-tyrosine at 1054, O4'-phospho-L-tyrosine at 1059, O4'-phospho-L-tyrosine at 1175, O4'-phospho-L-tyrosine at 1214, O4'-phospho-L-tyrosine at 1305, O4'-phospho-L-tyrosine at 1309, O4'-phospho-L-tyrosine at 1319}, 2 VEGFA, VEGFR3 (FLT4) {O4'-phospho-L-tyrosine at 1230, O4'-phospho-L-tyrosine at 1231, O4'-phospho-L-tyrosine at 1265}
References, PMID: 20224550

(18) Complex assembly
Inputs: VEGFA206 (dimer) [extracellular region] + 2 VEGFR1 (FLT1) [integral to membrane]
Outputs: VEGFR1 (dimer)/VEGFA206 (dimer) {active} [integral to membrane]
Where:
  VEGFA206 (dimer) = complex of 2 VEGFA206
  VEGFR1 (dimer)/VEGFA206 (dimer) {active} = complex of 2 VEGFR1 (FLT1) {O4'-phospho-L-tyrosine at 1053, O4'-phospho-L-tyrosine at 1169, O4'-phospho-L-tyrosine at 1213, O4'-phospho-L-tyrosine at 1242, O4'-phospho-L-tyrosine at 1327, O4'-phospho-L-tyrosine at 1333}, 2 VEGFA206
References, PMID: 1711045, 9299537, 1791831

(19) Complex assembly
Inputs: PLGF1 (dimer) [extracellular region] + 2 VEGFR1 (FLT1) [integral to membrane]
Outputs: VEGFR1 (dimer)/PLGF1 (dimer) {active} [integral to membrane]
Where:
  PLGF1 (dimer) = complex of 2 PLGF1 (PGF)
  VEGFR1 (dimer)/PLGF1 (dimer) {active} = complex of 2 VEGFR1 (FLT1) {O4'-phospho-L-tyrosine at 1053, O4'-phospho-L-tyrosine at 1169, O4'-phospho-L-tyrosine at 1213, O4'-phospho-L-tyrosine at 1242, O4'-phospho-L-tyrosine at 1327, O4'-phospho-L-tyrosine at 1333}, 2 PLGF1 (PGF)
References, PMID: 15272021, 12796773

(20) Complex assembly
Inputs: VEGFB167 (dimer) [extracellular region] + 2 VEGFR1 (FLT1) [integral to membrane]
Outputs: VEGFR1 (dimer)/VEGFB167 (dimer) {active} [integral to membrane]
Where:
  VEGFB167 (dimer) = complex of 2 VEGFB167
  VEGFR1 (dimer)/VEGFB167 (dimer) {active} = complex of 2 VEGFR1 (FLT1) {O4'-phospho-L-tyrosine at 1053, O4'-phospho-L-tyrosine at 1169, O4'-phospho-L-tyrosine at 1213, O4'-phospho-L-tyrosine at 1242, O4'-phospho-L-tyrosine at 1327, O4'-phospho-L-tyrosine at 1333}, 2 VEGFB167
References, PMID: 9751730, 8702615, 8637916

(21) Complex assembly
Inputs: NRP2 + 2 VEGFR3 (FLT4) [integral to membrane] + VEGFC (dimer) [extracellular region]
Outputs: VEGFR3 (dimer)/VEGFC (dimer)/NRP2 {active} [integral to membrane]
Where:
  VEGFR3 (dimer)/VEGFC (dimer)/NRP2 {active} = complex of 2 VEGFR3 (FLT4) {O4'-phospho-L-tyrosine at 1230, O4'-phospho-L-tyrosine at 1231, O4'-phospho-L-tyrosine at 1265, O4'-phospho-L-tyrosine at 1337, O4'-phospho-L-tyrosine at 1363}, NRP2, 2 VEGFC
References, PMID: 16816121, 20065093, 16621967

(22) Complex assembly
Inputs: NRP2 + VEGFA145 (dimer) [extracellular region]
Outputs: VEGFA145 (dimer)/NRP2
Where:
  VEGFA145 (dimer)/NRP2 = complex of NRP2, 2 VEGFA145
References, PMID: 10748121

(23) Complex assembly
Inputs: 2 VEGFR2 (KDR) [integral to membrane] + VEGFA145 (dimer) [extracellular region]
Outputs: VEGFR2 (dimer)/VEGFA145 (dimer) {active} [integral to membrane]
Where:
  VEGFR2 (dimer)/VEGFA145 (dimer) {active} = complex of 2 VEGFR2 (KDR) {O4'-phospho-L-tyrosine at 801, O4'-phospho-L-tyrosine at 951, O4'-phospho-L-tyrosine at 1054, O4'-phospho-L-tyrosine at 1059, O4'-phospho-L-tyrosine at 1175, O4'-phospho-L-tyrosine at 1214, O4'-phospho-L-tyrosine at 1305, O4'-phospho-L-tyrosine at 1309, O4'-phospho-L-tyrosine at 1319}, 2 VEGFA145
References, PMID: 1711045, 9054410

(24) Complex assembly
Inputs: Nrp1 + 2 VEGFR2 (KDR) [integral to membrane] + VEGFA (dimer) [extracellular region]
Outputs: VEGFR2 (dimer)/VEGFA (dimer)/NRP1 {active} [integral to membrane]
Where:
  VEGFR2 (dimer)/VEGFA (dimer)/NRP1 {active} = complex of Nrp1, 2 VEGFR2 (KDR) {O4'-phospho-L-tyrosine at 801, O4'-phospho-L-tyrosine at 951, O4'-phospho-L-tyrosine at 1054, O4'-phospho-L-tyrosine at 1059, O4'-phospho-L-tyrosine at 1175, O4'-phospho-L-tyrosine at 1214, O4'-phospho-L-tyrosine at 1305, O4'-phospho-L-tyrosine at 1309, O4'-phospho-L-tyrosine at 1319}, 2 VEGFA
References, PMID: 11333271, 21586748, 11986311, 21245381, 18664627, 18628209, 16763549, 11948691

(25) Complex assembly
Inputs: VEGFR2 (KDR) [integral to membrane] + VEGFA (dimer) [extracellular region] + NRP2 + VEGFR3 (FLT4) [integral to membrane]
Outputs: VEGFR2/3 (dimer)/VEGFA (dimer)/NRP2 {active} [integral to membrane]
Where:
  VEGFR2/3 (dimer)/VEGFA (dimer)/NRP2 {active} = complex of NRP2, VEGFR2 (KDR) {O4'-phospho-L-tyrosine at 801, O4'-phospho-L-tyrosine at 951, O4'-phospho-L-tyrosine at 1054, O4'-phospho-L-tyrosine at 1059, O4'-phospho-L-tyrosine at 1175, O4'-phospho-L-tyrosine at 1214, O4'-phospho-L-tyrosine at 1305, O4'-phospho-L-tyrosine at 1309, O4'-phospho-L-tyrosine at 1319}, 2 VEGFA, VEGFR3 (FLT4) {O4'-phospho-L-tyrosine at 1063, O4'-phospho-L-tyrosine at 1068, O4'-phospho-L-tyrosine at 1230, O4'-phospho-L-tyrosine at 1231, O4'-phospho-L-tyrosine at 1265, O4'-phospho-L-tyrosine at 1337, O4'-phospho-L-tyrosine at 1363}
References, PMID: 16621967

(26) Complex assembly
Inputs: 2 VEGFR2 (KDR) [integral to membrane] + VEGFA121 (dimer) [extracellular region]
Outputs: VEGFR2 (dimer)/VEGFA121 (dimer) {active} [integral to membrane]
Where:
  VEGFA121 (dimer) = complex of 2 VEGFA121
  VEGFR2 (dimer)/VEGFA121 (dimer) {active} = complex of 2 VEGFR2 (KDR) {O4'-phospho-L-tyrosine at 801, O4'-phospho-L-tyrosine at 951, O4'-phospho-L-tyrosine at 1054, O4'-phospho-L-tyrosine at 1059, O4'-phospho-L-tyrosine at 1175, O4'-phospho-L-tyrosine at 1214, O4'-phospho-L-tyrosine at 1305, O4'-phospho-L-tyrosine at 1309, O4'-phospho-L-tyrosine at 1319}, 2 VEGFA121
References, PMID: 11756651, 8621410, 1417831, 20145116, 9054410

(27) Complex assembly
Inputs: VEGFR2 (KDR) [integral to membrane] + VEGFA/PLGF1 [extracellular region] + VEGFR1 (FLT1) [integral to membrane]
Outputs: VEGFR1/2 (dimer)/VEGFA/PLGF1 {active}
Where:
  VEGFA/PLGF1 = complex of VEGFA, PLGF1 (PGF)
  VEGFR1/2 (dimer)/VEGFA/PLGF1 {active} = complex of VEGFR1 (FLT1) {O4'-phospho-L-tyrosine at 1053, O4'-phospho-L-tyrosine at 1169, O4'-phospho-L-tyrosine at 1213, O4'-phospho-L-tyrosine at 1242, O4'-phospho-L-tyrosine at 1327, O4'-phospho-L-tyrosine at 1333}, VEGFR2 (KDR) {O4'-phospho-L-tyrosine at 801, O4'-phospho-L-tyrosine at 951, O4'-phospho-L-tyrosine at 1054, O4'-phospho-L-tyrosine at 1059, O4'-phospho-L-tyrosine at 1175, O4'-phospho-L-tyrosine at 1214, O4'-phospho-L-tyrosine at 1305, O4'-phospho-L-tyrosine at 1309, O4'-phospho-L-tyrosine at 1319}, VEGFA, PLGF1 (PGF)
References, PMID: 12796773, 7706320, 8958213

(28) Complex assembly
Inputs: 2 VEGFR2 (KDR) [integral to membrane] + VEGFD (dimer) [extracellular region]
Outputs: VEGFR2 (dimer)/VEGFD (dimer) {active} [integral to membrane]
Where:
  VEGFR2 (dimer)/VEGFD (dimer) {active} = complex of 2 VEGFR2 (KDR) {O4'-phospho-L-tyrosine at 801, O4'-phospho-L-tyrosine at 951, O4'-phospho-L-tyrosine at 1054, O4'-phospho-L-tyrosine at 1059, O4'-phospho-L-tyrosine at 1175, O4'-phospho-L-tyrosine at 1214, O4'-phospho-L-tyrosine at 1305, O4'-phospho-L-tyrosine at 1309, O4'-phospho-L-tyrosine at 1319}, 2 VEGFD
References, PMID: 8617204, 21148085

(29) Complex assembly
Inputs: VEGFR2 (KDR) [integral to membrane] + VEGFR3 (FLT4) [integral to membrane] + VEGFA121 (dimer) [extracellular region]
Outputs: VEGFR2/3 (dimer)/VEGFA121 (dimer) {active} [integral to membrane]
Where:
  VEGFR2/3 (dimer)/VEGFA121 (dimer) {active} = complex of VEGFR2 (KDR) {O4'-phospho-L-tyrosine at 801, O4'-phospho-L-tyrosine at 951, O4'-phospho-L-tyrosine at 1054, O4'-phospho-L-tyrosine at 1059, O4'-phospho-L-tyrosine at 1175, O4'-phospho-L-tyrosine at 1214, O4'-phospho-L-tyrosine at 1305, O4'-phospho-L-tyrosine at 1309, O4'-phospho-L-tyrosine at 1319}, VEGFR3 (FLT4) {O4'-phospho-L-tyrosine at 1230, O4'-phospho-L-tyrosine at 1231, O4'-phospho-L-tyrosine at 1265}, 2 VEGFA121
References, PMID: 20224550

(30) Complex assembly
Inputs: PLGF2 (dimer) [extracellular region] + 2 VEGFR1 (FLT1) [integral to membrane]
Outputs: VEGFR1 (dimer)/PLGF2 (dimer) {active} [integral to membrane]
Where:
  PLGF2 (dimer) = complex of 2 PLGF2 (PGF)
  VEGFR1 (dimer)/PLGF2 (dimer) {active} = complex of 2 VEGFR1 (FLT1) {O4'-phospho-L-tyrosine at 1053, O4'-phospho-L-tyrosine at 1169, O4'-phospho-L-tyrosine at 1213, O4'-phospho-L-tyrosine at 1242, O4'-phospho-L-tyrosine at 1327, O4'-phospho-L-tyrosine at 1333}, 2 PLGF2 (PGF)
References, PMID: 12796773

(31) Complex assembly
Inputs: VEGFR2 (KDR) [integral to membrane] + NRP2 + VEGFR3 (FLT4) [integral to membrane] + VEGFC (dimer) [extracellular region]
Outputs: VEGFR2/3 (dimer)/VEGFC (dimer)/NRP2 {active} [integral to membrane]
Where:
  VEGFR2/3 (dimer)/VEGFC (dimer)/NRP2 {active} = complex of NRP2, VEGFR2 (KDR) {O4'-phospho-L-tyrosine at 801, O4'-phospho-L-tyrosine at 951, O4'-phospho-L-tyrosine at 1054, O4'-phospho-L-tyrosine at 1059, O4'-phospho-L-tyrosine at 1175, O4'-phospho-L-tyrosine at 1214, O4'-phospho-L-tyrosine at 1305, O4'-phospho-L-tyrosine at 1309, O4'-phospho-L-tyrosine at 1319}, 2 VEGFC, VEGFR3 (FLT4) {O4'-phospho-L-tyrosine at 1063, O4'-phospho-L-tyrosine at 1068, O4'-phospho-L-tyrosine at 1230, O4'-phospho-L-tyrosine at 1231, O4'-phospho-L-tyrosine at 1265, O4'-phospho-L-tyrosine at 1337, O4'-phospho-L-tyrosine at 1363}
References, PMID: 20065093, 16621967

(32) Complex assembly
Inputs: VEGFA (dimer) [extracellular region] + NRP2 + 2 VEGFR1 (FLT1) [integral to membrane]
Outputs: VEGFR1 (dimer)/VEGFA (dimer)/NRP2 {active} [integral to membrane]
Where:
  VEGFR1 (dimer)/VEGFA (dimer)/NRP2 {active} = complex of 2 VEGFR1 (FLT1) {O4'-phospho-L-tyrosine at 1053, O4'-phospho-L-tyrosine at 1169, O4'-phospho-L-tyrosine at 1213, O4'-phospho-L-tyrosine at 1242, O4'-phospho-L-tyrosine at 1327, O4'-phospho-L-tyrosine at 1333}, NRP2, 2 VEGFA
References, PMID: 11278319

(33) Complex assembly
Inputs: Nrp1 + VEGFA (dimer) [extracellular region] + 2 VEGFR1 (FLT1) [integral to membrane]
Outputs: VEGFR1 (dimer)/VEGFA (dimer)/NRP1 {active} [integral to membrane]
Where:
  VEGFR1 (dimer)/VEGFA (dimer)/NRP1 {active} = complex of Nrp1, 2 VEGFR1 (FLT1) {O4'-phospho-L-tyrosine at 1053, O4'-phospho-L-tyrosine at 1169, O4'-phospho-L-tyrosine at 1213, O4'-phospho-L-tyrosine at 1242, O4'-phospho-L-tyrosine at 1327, O4'-phospho-L-tyrosine at 1333}, 2 VEGFA
References, PMID: 18284215, 18664627, 10842181

(34) Complex assembly
Inputs: 2 VEGFR2 (KDR) [integral to membrane] + VEGFA165B (dimer) [extracellular region]
Outputs: VEGFR2 (dimer)/VEGFA165B (dimer) {active} [integral to membrane]
Where:
  VEGFA165B (dimer) = complex of 2 VEGFA165B
  VEGFR2 (dimer)/VEGFA165B (dimer) {active} = complex of 2 VEGFA165B, 2 VEGFR2 (KDR) {O4'-phospho-L-tyrosine at 801, O4'-phospho-L-tyrosine at 951, O4'-phospho-L-tyrosine at 1054, O4'-phospho-L-tyrosine at 1059, O4'-phospho-L-tyrosine at 1175, O4'-phospho-L-tyrosine at 1214, O4'-phospho-L-tyrosine at 1305, O4'-phospho-L-tyrosine at 1309, O4'-phospho-L-tyrosine at 1319}
References, PMID: 21586748, 16909199

(35) Complex assembly
Inputs: 2 VEGFR2 (KDR) [integral to membrane] + VEGFC (dimer) [extracellular region]
Outputs: VEGFR2 (dimer)/VEGFC (dimer) {active} [integral to membrane]
Where:
  VEGFR2 (dimer)/VEGFC (dimer) {active} = complex of 2 VEGFR2 (KDR) {O4'-phospho-L-tyrosine at 801, O4'-phospho-L-tyrosine at 951, O4'-phospho-L-tyrosine at 1054, O4'-phospho-L-tyrosine at 1059, O4'-phospho-L-tyrosine at 1175, O4'-phospho-L-tyrosine at 1214, O4'-phospho-L-tyrosine at 1305, O4'-phospho-L-tyrosine at 1309, O4'-phospho-L-tyrosine at 1319}, 2 VEGFC
References, PMID: 8617204, 9233800, 20145116

(36) Complex assembly
Inputs: 2 VEGFR2 (KDR) [integral to membrane] + VEGFA (dimer) [extracellular region] + NRP2
Outputs: VEGFR2 (dimer)/VEGFA (dimer)/NRP2 {active} [integral to membrane]
Where:
  VEGFR2 (dimer)/VEGFA (dimer)/NRP2 {active} = complex of NRP2, 2 VEGFR2 (KDR) {O4'-phospho-L-tyrosine at 801, O4'-phospho-L-tyrosine at 951, O4'-phospho-L-tyrosine at 1054, O4'-phospho-L-tyrosine at 1059, O4'-phospho-L-tyrosine at 1175, O4'-phospho-L-tyrosine at 1214, O4'-phospho-L-tyrosine at 1305, O4'-phospho-L-tyrosine at 1309, O4'-phospho-L-tyrosine at 1319}, 2 VEGFA
References, PMID: 16763549, 11948691, 10748121

(37) Complex assembly
Inputs: VEGFA189 (dimer) [extracellular region] + 2 VEGFR1 (FLT1) [integral to membrane]
Outputs: VEGFR1 (dimer)/VEGFA189 (dimer) {active} [integral to membrane]
Where:
  VEGFR1 (dimer)/VEGFA189 (dimer) {active} = complex of 2 VEGFA189, 2 VEGFR1 (FLT1) {O4'-phospho-L-tyrosine at 1053, O4'-phospho-L-tyrosine at 1169, O4'-phospho-L-tyrosine at 1213, O4'-phospho-L-tyrosine at 1242, O4'-phospho-L-tyrosine at 1327, O4'-phospho-L-tyrosine at 1333}
References, PMID: 9148962, 1711045

(38) Complex assembly
Inputs: PLGF1 (dimer) [extracellular region] + VEGFR2 (KDR) [integral to membrane] + VEGFR1 (FLT1) [integral to membrane]
Outputs: VEGFR1/2 (dimer)/PLGF1 (dimer) {active}
Where:
  VEGFR1/2 (dimer)/PLGF1 (dimer) {active} = complex of VEGFR1 (FLT1) {O4'-phospho-L-tyrosine at 1053, O4'-phospho-L-tyrosine at 1169, O4'-phospho-L-tyrosine at 1213, O4'-phospho-L-tyrosine at 1242, O4'-phospho-L-tyrosine at 1327, O4'-phospho-L-tyrosine at 1333}, VEGFR2 (KDR) {O4'-phospho-L-tyrosine at 801, O4'-phospho-L-tyrosine at 951, O4'-phospho-L-tyrosine at 1054, O4'-phospho-L-tyrosine at 1059, O4'-phospho-L-tyrosine at 1175, O4'-phospho-L-tyrosine at 1214, O4'-phospho-L-tyrosine at 1305, O4'-phospho-L-tyrosine at 1309, O4'-phospho-L-tyrosine at 1319}, 2 PLGF1 (PGF)
References, PMID: 12796773

(39) Complex assembly
Inputs: VEGFR2 (KDR) [integral to membrane] + VEGFR3 (FLT4) [integral to membrane] + VEGFA189 (dimer) [extracellular region]
Outputs: VEGFR2/3 (dimer)/VEGFA189 (dimer) {active} [integral to membrane]
Where:
  VEGFR2/3 (dimer)/VEGFA189 (dimer) {active} = complex of 2 VEGFA189, VEGFR2 (KDR) {O4'-phospho-L-tyrosine at 801, O4'-phospho-L-tyrosine at 951, O4'-phospho-L-tyrosine at 1054, O4'-phospho-L-tyrosine at 1059, O4'-phospho-L-tyrosine at 1175, O4'-phospho-L-tyrosine at 1214, O4'-phospho-L-tyrosine at 1305, O4'-phospho-L-tyrosine at 1309, O4'-phospho-L-tyrosine at 1319}, VEGFR3 (FLT4) {O4'-phospho-L-tyrosine at 1230, O4'-phospho-L-tyrosine at 1231, O4'-phospho-L-tyrosine at 1265}
References, PMID: 20224550

(40) Complex assembly
Inputs: VEGFB186 (dimer) [extracellular region] + 2 VEGFR1 (FLT1) [integral to membrane]
Outputs: VEGFR1 (dimer)/VEGFB186 (dimer) {active} [integral to membrane]
Where:
  VEGFB186 (dimer) = complex of 2 VEGFB186
  VEGFR1 (dimer)/VEGFB186 (dimer) {active} = complex of 2 VEGFR1 (FLT1) {O4'-phospho-L-tyrosine at 1053, O4'-phospho-L-tyrosine at 1169, O4'-phospho-L-tyrosine at 1213, O4'-phospho-L-tyrosine at 1242, O4'-phospho-L-tyrosine at 1327, O4'-phospho-L-tyrosine at 1333}, 2 VEGFB186
References, PMID: 9751730, 8702615, 8637916

(41) Complex assembly
Inputs: VEGFR2 (KDR) [integral to membrane] + VEGFR3 (FLT4) [integral to membrane] + VEGFD (dimer) [extracellular region]
Outputs: VEGFR2/3 (dimer)/VEGFD (dimer) {active} [integral to membrane]
Where:
  VEGFR2/3 (dimer)/VEGFD (dimer) {active} = complex of VEGFR2 (KDR) {O4'-phospho-L-tyrosine at 801, O4'-phospho-L-tyrosine at 951, O4'-phospho-L-tyrosine at 1054, O4'-phospho-L-tyrosine at 1059, O4'-phospho-L-tyrosine at 1175, O4'-phospho-L-tyrosine at 1214, O4'-phospho-L-tyrosine at 1305, O4'-phospho-L-tyrosine at 1309, O4'-phospho-L-tyrosine at 1319}, VEGFR3 (FLT4) {O4'-phospho-L-tyrosine at 1063, O4'-phospho-L-tyrosine at 1068, O4'-phospho-L-tyrosine at 1230, O4'-phospho-L-tyrosine at 1231, O4'-phospho-L-tyrosine at 1265, O4'-phospho-L-tyrosine at 1337, O4'-phospho-L-tyrosine at 1363}, 2 VEGFD
References, PMID: 15474514, 20224550, 16076871

Genes (10): FLT1, FLT4, KDR, NRP1, NRP2, PGF, VEGFA, VEGFB, VEGFC, VEGFD

These steps make up the pathway: VEGF and VEGFR signaling network
NCI-Nature Pathway Interaction Database vegf_vegfr_pathway